Pathway: UMP biosynthesis via de novo pathway
Organism: Laribacter hongkongensis (strain HLHK9)

Class: Pyrimidine metabolism

Sub-pathway: (S)-dihydroorotate from bicarbonate
Step 2 of 3: Aspartate carbamoyltransferase catalytic subunit, gene pyrB (LHK_00010), UniProt C1D9A7, EC 2.1.3.2
  carbamoyl phosphate + L-aspartate = N-carbamoyl-L-aspartate + phosphate + H(+) [RHEA:20013]
  Function: Catalyzes the condensation of carbamoyl phosphate and aspartate to form carbamoyl aspartate and inorganic phosphate, the committed step in the de novo pyrimidine nucleotide biosynthesis pathway.
  Evidence for the pathway: by sequence model
Step 3 of 3: Dihydroorotase, gene pyrC (LHK_03129), UniProt C1D672, EC 3.5.2.3
  (S)-dihydroorotate + H2O = N-carbamoyl-L-aspartate + H(+) [RHEA:24296]
  Cofactors: Zn(2+)
  Evidence for the pathway: by sequence model

Sub-pathway: UMP from orotate
Step 1 of 2: Orotate phosphoribosyltransferase, gene pyrE (LHK_03212), UniProt C1D6F5, EC 2.4.2.10
  orotidine 5'-phosphate + diphosphate = orotate + 5-phospho-alpha-D-ribose 1-diphosphate [RHEA:10380]
  Cofactors: Mg(2+)
  Evidence for the pathway: by sequence model
Step 2 of 2: Orotidine 5'-phosphate decarboxylase, gene pyrF (LHK_00873), UniProt C1D549, EC 4.1.1.23
  orotidine 5'-phosphate + H(+) = UMP + CO2 [RHEA:11596]
  Evidence for the pathway: by sequence model
